Pathway: phosphatidylethanolamine biosynthesis
Organism: Pongo abelii (Sumatran orangutan) (Pongo pygmaeus abelii)

Class: Phospholipid metabolism

Member: Phosphatidylserine decarboxylase proenzyme, mitochondrial, gene PISD, UniProt Q5R8I8, EC 4.1.1.65
  a 1,2-diacyl-sn-glycero-3-phospho-L-serine + H(+) => a 1,2-diacyl-sn-glycero-3-phosphoethanolamine + CO2 [RHEA:20828]
  Cofactors: pyruvate
  Location: Mitochondrion inner membrane. Lipid droplet. [Phosphatidylserine decarboxylase beta chain]: Mitochondrion inner membrane; Single-pass membrane protein; Intermembrane side. [Phosphatidylserine decarboxylase alpha chain]: Mitochondrion inner membrane; Peripheral membrane protein; Intermembrane side. Cytoplasm
  Evidence for the pathway: by similarity

Sub-pathway: phosphatidylethanolamine from ethanolamine
Step 3 of 3: Ethanolaminephosphotransferase 1, gene SELENOI, UniProt Q5NV96, EC 2.7.8.1
  CDP-ethanolamine + a 1,2-diacyl-sn-glycerol => a 1,2-diacyl-sn-glycero-3-phosphoethanolamine + CMP + H(+) [RHEA:32943]
  1-O-alkyl-2-acyl-sn-glycerol + CDP-ethanolamine => a 1-O-alkyl-2-acyl-sn-glycero-3-phosphoethanolamine + CMP + H(+) [RHEA:36187]
  Cofactors: Mg(2+), Mn(2+)
  Location: Endoplasmic reticulum membrane; Multi-pass membrane protein
  Function: Ethanolaminephosphotransferase that catalyzes the transfer of phosphoethanolamine (PE) from CDP-ethanolamine to lipid acceptors, the final step in the synthesis of PE via the 'Kennedy' pathway. PE is the second most abundant phospholipid of membranes in mammals and is involved in various membrane-related cellular processes. The enzyme is critical for the synthesis of several PE species and also catalyzes the synthesis of plasmanyl-PE, a lipid required for proper myelination and neurodevelopment, from 1-alkyl-2-acylglycerol.
  Evidence for the pathway: by similarity
